Jerby2010_Liver_Metabolism (BioModels MODEL1009150002): Citric Acid Cycle
Organism: an unnamed organism
16 reactions and 33 genes.

- Citrate <-> Isocitrate in the cytoplasm. aconitase (EC 4.2.1.3), encoded by (3658.1) or (48.1).
- Isocitrate + Nicotinamide adenine dinucleotide phosphate -> 2-Oxoglutarate + CO2 + Nicotinamide adenine dinucleotide phosphate - reduced in the cytoplasm. isocitrate dehydrogenase (NADP), encoded by 3417.1.
- Citrate -> Acetate + Oxaloacetate in the cytoplasm. Citrate lyase (EC 4.1.3.6), encoded by (171425.1) or (171425.2).
- L-Malate + Nicotinamide adenine dinucleotide <-> H+ + Nicotinamide adenine dinucleotide - reduced + Oxaloacetate in the cytoplasm. malate dehydrogenase (EC 1.1.1.299, 1.1.1.37), encoded by (130752.1) or (4190.1).
- Fumarate + H2O <-> L-Malate in the cytoplasm. fumarase (EC 4.2.1.2), encoded by 2271.1.
- ATP + Citrate + Coenzyme A -> Acetyl-CoA + ADP + Oxaloacetate + Phosphate in the cytoplasm. ATP-Citrate lyase (EC 2.3.3.8, 4.1.3.6), encoded by (47.1) or (47.2).
- ATP + Coenzyme A + Succinate <-> ADP + Phosphate + Succinyl-CoA in the mitochondrion. Succinate--CoA ligase (ADP-forming) (EC 6.2.1.5), encoded by 8802.1 and 8803.1.
- Coenzyme A + GTP + Succinate <-> GDP + Phosphate + Succinyl-CoA in the mitochondrion. Succinate--CoA ligase (GDP-forming) (EC 6.2.1.4), encoded by 8802.1 and 8801.1.
- Flavin adenine dinucleotide oxidized + Succinate <-> Flavin adenine dinucleotide reduced + Fumarate in the mitochondrion. succinate dehydrogenase (EC 1.3.5.1), encoded by 6389.1 and 6392.1 and 6391.1 and 6390.1.
- Fumarate + H2O <-> L-Malate in the mitochondrion. fumarase, mitochondrial (EC 4.2.1.2), encoded by 2271.1.
- L-Malate + Nicotinamide adenine dinucleotide <-> H+ + Nicotinamide adenine dinucleotide - reduced + Oxaloacetate in the mitochondrion. malate dehydrogenase, mitochondrial (EC 1.1.1.299, 1.1.1.37), encoded by 4191.1.
- Acetyl-CoA + H2O + Oxaloacetate -> Citrate + Coenzyme A + H+ in the mitochondrion. citrate synthase (EC 2.3.3.1, 2.3.3.16, 2.3.3.3), encoded by (1431.1) or (1431.2).
- Citrate <-> Isocitrate in the mitochondrion. Aconitate hydratase (EC 4.2.1.3), encoded by 50.1.
- Isocitrate + Nicotinamide adenine dinucleotide phosphate <-> 2-Oxoglutarate + CO2 + Nicotinamide adenine dinucleotide phosphate - reduced in the mitochondrion. Isocitrate dehydrogenase (NADP+), encoded by 3418.1.
- 2-Oxoglutarate + Coenzyme A + Nicotinamide adenine dinucleotide -> CO2 + Nicotinamide adenine dinucleotide - reduced + Succinyl-CoA in the mitochondrion. 2-oxoglutarate dehydrogenase (EC 1.2.1.52, 1.2.4.2, 1.8.1.4), encoded by (4967.1) and (1738.1 and 8050.1) and (1743.1) or (4967.2) and (1738.1 and 8050.1) and (1743.1).
- Isocitrate + Nicotinamide adenine dinucleotide -> 2-Oxoglutarate + CO2 + Nicotinamide adenine dinucleotide - reduced in the mitochondrion. Isocitrate dehydrogenase (NAD+) (EC 1.1.1.286, 1.1.1.41), encoded by (3421.2 and 3420.3 and 3419.1) or (3420.1 and 3421.1 and 3419.1) or (3420.1 and 3421.1 and 3419.1) or (3420.3 and 3421.1 and 3419.1) or (3421.1 and 3419.1 and 3420.2) or (3421.2 and 3419.1 and 3420.2).

Genes: 4191.1, 1431.1, 1431.2, 3658.1, 48.1, 130752.1, 4190.1, 3418.1, 2271.1, 3421.2, 3420.3, 3419.1, 3420.1, 3421.1, 3420.2, 171425.1, 171425.2, 4967.1, 1738.1, 8050.1, 1743.1, 4967.2, 3417.1, 47.1, 47.2, 50.1, 8802.1, 8803.1, 8801.1, 6389.1, 6392.1, 6391.1, 6390.1